Tgm2 (MGI:MGI:98731)
Organism: Mus musculus
Type: Gene Ontology causal activity model

Annotated activities:
- Tgm2 acts causally upstream of or within salivary gland cavitation [mutant phenotype: PMID 15970210]
- Tgm2 acts causally upstream of or within branching involved in salivary gland morphogenesis [mutant phenotype: PMID 15970210]
- Tgm2 acts causally upstream of or within phospholipase C-activating G protein-coupled receptor signaling pathway [sequence alignment: PMID 7911253]
- Tgm2 has transaminase activity [sequence orthology: PMID 11723121]
Other statements:
- Tgm2 (located in cytoplasm) [sequence alignment: PMID 7911253]